MNXR154612: Efflux of AM1AL (cyclosporine) into portal blood

Reaction: AM1AL (cyclosporine) (MNXM744608) [side 1] = AM1AL (cyclosporine) (MNXM744608) [side 2]
Mass and charge balanced. Transport between compartments.
Compounds:
- AM1AL (cyclosporine) (MNXM744608; biggM:am1alcs), C62H109N11O13, charge 0, SMILES CCC1NC(=O)C(C(O)C(C)C/C=C/C=O)N(C)C(=O)C(C(C)C)N(C)C(=O)C(CC(C)C)N(C)C(=O)C(CC(C)C)N(C)C(=O)C(C)NC(=O)C(C)NC(=O)C(CC(C)C)N(C)C(=O)C(C(C)C)NC(=O)C(CC(C)C)N(C)C(=O)CN(C)C1=O

The same reaction in each source database:
- BiGG AM1ALCSitr: AM1AL (cyclosporine) [endoplasmic reticulum] = AM1AL (cyclosporine) [cytosol]
- BiGG AM1ALCStep (Efflux of AM1AL (cyclosporine) into portal blood): AM1AL (cyclosporine) [extracellular] = AM1AL (cyclosporine) [cytosol]
- BiGG EX_am1alcs_e (Exchange reaction for AM1AL (cyclosporine) in portal blood): AM1AL (cyclosporine) [model boundary] = AM1AL (cyclosporine) [extracellular]
- VMH AM1ALCSitr: AM1AL (cyclosporine) [cytosol] => AM1AL (cyclosporine) [endoplasmic reticulum]
- VMH AM1ALCStep: AM1AL (cyclosporine) [cytosol] => AM1AL (cyclosporine) [extracellular]
